# Ethisterone
KEGG compound C14487
Also called: 17alpha-Ethinyl testosterone; Progestolets; 17alpha-Ethynyl-17beta-hydroxyandrost-4-en-3-one

## Properties
- Formula: C21H28O2
- Exact mass: 312.2089
- Mol weight: 312.44

## Classification
- Anatomical Therapeutic Chemical (ATC) classification > G GENITO URINARY SYSTEM AND SEX HORMONES > G03 SEX HORMONES AND MODULATORS OF THE GENITAL SYSTEM > G03D PROGESTOGENS > G03DC Estren derivatives > G03DC04 Ethisterone

## Comment
- ATC code: G03DC04

## Cross-references
- CAS: 434-03-7
- PubChem: 17395487
- ChEBI: 34749
- J-GLOBAL: J5.729K
